Secondary Metabolites: Cysteine Biosynthesis from Serine (SMP0000993, PW000977)

Organism: Escherichia coli
Category: Metabolite Pathway / Metabolic

Summary:
The pathway starts with a 3-phosphoglyceric acid interacting with an NAD driven D-3-phosphoglycerate dehydrogenase / α-ketoglutarate reductase resulting in an NADH, a hydrogen ion and a phosphohydroxypyruvic acid. This compound then interacts with an L-glutamic acid through a 3-phosphoserine aminotransferase / phosphohydroxythreonine aminotransferase resulting in a oxoglutaric acid and a DL-D-phosphoserine. The latter compound then interacts with a water molecule through a phosphoserine phosphatase resulting in a phosphate and an L-serine. The L-serine interacts with an acetyl-coa through a serine acetyltransferase resulting in a release of a Coenzyme A and a O-Acetylserine. The O-acetylserine then interacts with a hydrogen sulfide through a O-acetylserine sulfhydrylase A resulting in an acetic acid, a hydrogen ion and an L-cysteine

Proteins:
Cysteine synthase B (cysM, P16703); Serine acetyltransferase (cysE, P0A9D4); NADP-dependent L-serine/L-allo-threonine dehydrogenase ydfG (ydfG, P39831); D-3-phosphoglycerate dehydrogenase (serA, P0A9T0); Phosphoserine phosphatase (serB, P0AGB0); Cysteine synthase A (cysK, P0ABK5); Phosphoserine aminotransferase (serC, P23721)

Metabolites:
2-Aminomalonate semialdehyde; 3-Phosphoglyceric acid; Acetic acid; Acetyl-CoA; Coenzyme A; DL-O-Phosphoserine; Hydrogen Ion; Hydrogen sulfide; L-Cysteine; L-Glutamic acid; L-Serine; NAD; NADH; NADP; NADPH; O-Acetylserine; Oxoglutaric acid; Phosphate; Phosphohydroxypyruvic acid; Water

Steps:
1. Hydrogen Ion + 2-Aminomalonate semialdehyde + NADPH <=> NADP + L-Serine; catalysed by 3-hydroxy acid dehydrogenase (ydfG); EC 1.1.1.-
2. L-Serine + Acetyl-CoA => Coenzyme A + O-Acetylserine; catalysed by serine acetyltransferase (cysE); EC 2.3.1.30
3. Hydrogen sulfide + O-Acetylserine => Hydrogen Ion + L-Cysteine + Acetic acid; catalysed by cysteine synthase (cysM), O-acetylserine sulfhydrylase A (cysK); EC 2.5.1.47
4. 3-Phosphoglyceric acid + NAD => NADH + Hydrogen Ion + Phosphohydroxypyruvic acid; catalysed by D-3-phosphoglycerate dehydrogenase / α-ketoglutarate reductase (serA); EC 1.1.1.95
5. L-Glutamic acid + Phosphohydroxypyruvic acid => Oxoglutaric acid + DL-O-Phosphoserine; catalysed by 3-phosphoserine aminotransferase / phosphohydroxythreonine aminotransferase (serC); EC 2.6.1.52
6. Water + DL-O-Phosphoserine => L-Serine + Phosphate; catalysed by Phosphoserine phosphatase (serB); EC 3.1.3.3

Linked pathways:
Glycolate and Glyoxylate Degradation (SMP0000847) via 3-Phosphoglyceric acid

References:
PMID 23417802, PMID 3017965, PMID 9278503, PMID 16738553, PMID 3518706, PMID 8706854, PMID 8905232, PMID 2997734, PMID 7610040, PMID 3309158, PMID 2108679, PMID 8041620, PMID 2188958, PMID 9205837, PMID 3062311, PMID 3290198, PMID 9097039, PMID 2521621, PMID 2139796, PMID 2521622